Reaction class: C1a-C1b:*-S4a:C5a-C5a
KEGG reaction class RC01225 (atom-type changes at the reaction centre, the different atoms and the matched atoms)

[Substrate-product pairs]
- Pyruvate / 3-Sulfinylpyruvate

[Reactions]
- 3-Sulfinylpyruvate + H2O <=> Sulfite + Pyruvate (R04861)

[Pathways]
- Cysteine and methionine metabolism (rn00270)
- Metabolic pathways (rn01100)
